Complex: Grp94-Os-9 chaperone-lectin complex
Species: Mammalia
Database: CORUM
Description: Glycosylation of the full length Grp94 protein was essential for OS-9 binding,although deletion of the Grp94 N-terminal domain relieved this requirement suggesting that the effect was allosteric rather than direct.Grp94 forms a stable complex with OS-9 that is independent of nucleotide occupancy.
Synonyms: HSP90B1-Os9 complex
Functions: ERAD pathway
Cell line: HEK293 cells
Purification: anti tag coimmunoprecipitation
Reference: PMID 25193139

Subunits (2):
- Os9: Protein OS-9
- HSP90B1: Endoplasmin
